Hypothetical host-cell signaling pathways linking Cryptosporidium parvum infection and tumorigenesis
Cryptosporidium and Colon Cancer: Cause or Consequence?. Manasi Sawant, et al. Microorganisms. 2020 Nov;8(11):1665. PMC7692234, F4

Hypothetical host-cell signaling pathways linking Cryptosporidium parvum infection and tumorigenesis. Different studies have shown that C. parvum induces cytoskeleton remodeling and actin reorganization through the implication of several intracellular signals, including phosphatidylinositol 3-kinase (PI3K) and Cdc42. In addition, in an experimental model, Adenomatous Polyposis Coli (APC) and E-cadherin labelings were decreased while β-catenin and the P53 tumor suppressor labelings were increased in the cytoplasm of C. parvum-infected epithelial cells. β-catenin was found localized in a juxtamembraneous position, suggesting a role of the non-canonical Wnt pathway in this transformation process. P53 was not translocated into the nucleus, and its labeling increased in the cytoplasm where P53 could regulate key metabolic pathways associated to apoptosis and cell cycle arrest.

Automatic matches of the figure's words to Homo sapiens gene names (unchecked): APC, IQGAP1, CTNNB1
